SDHAF2: pathway-derived functional interactions
Reactome functional interaction network. Organism: Homo sapiens.

SDHAF2 acts on [activation] SDHA.